HFE: innate immunity interactions
Curated in InnateDB. Organism: Homo sapiens.

HFE interacts with TFRC (physical association). anti tag coimmunoprecipitation, liver cancer cell, PMID 19254567; affinity chromatography technology, PMID 9465039
TF interacts with HFE (physical association). anti tag coimmunoprecipitation, liver cancer cell, PMID 19254567
TFR2 interacts with HFE (physical association). anti tag coimmunoprecipitation, liver cancer cell, PMID 19254567